Tyrosine, Tryptophan, and Phenylalanine Metabolism in Escherichia coli str. K-12 substr. W3110
Subsystem of iEC1372_W3110, a genome-scale metabolic model of Escherichia coli str. K-12 substr. W3110. It holds 23 reactions and 24 genes.
The model file names no subsystems; reactions are grouped by the subsystem or pathway that their identifiers have in BiGG, VMH, KEGG or MetaCyc, so a group may be only a fragment of its pathway.

1. 3-deoxy-D-arabino-heptulosonate 7-phosphate synthetase, EC 2.5.1.54
   D-Erythrose 4-phosphate + H2O + Phosphoenolpyruvate → 2-Dehydro-3-deoxy-D-arabino-heptonate 7-phosphate + Phosphate  (cytosol)
   Genes: Y7U_RS13575 or Y7U_RS03925 or Y7U_RS08935
   Rhea 14718, 14719; KEGG R01826; MetaNetX MNXR97218

2. 3-dehydroquinate synthase, EC 4.2.3.4
   2-Dehydro-3-deoxy-D-arabino-heptonate 7-phosphate → 3-Dehydroquinate + Phosphate  (cytosol)
   Genes: aroB
   Rhea 21968, 21970; KEGG R03083; MetaNetX MNXR97447

3. 3-dehydroquinate dehydratase, irreversible, EC 4.2.1.10
   3-Dehydroquinate → 3-Dehydroshikimate + H2O  (cytosol)
   Genes: Y7U_RS08870
   Rhea 21099, 21097; KEGG R03084; MetaNetX MNXR97449

4. Shikimate dehydrogenase, EC 1.1.1.25, 1.1.1.282
   3-Dehydroshikimate + H+ + NADPH ⇌ NADP+ + Shikimate  (cytosol)
   Genes: Y7U_RS08865 or Y7U_RS20800
   Rhea 17739, 17738; KEGG R02413; MetaNetX MNXR104378

5. Shikimate kinase, EC 2.7.1.71
   ATP + Shikimate → ADP + H+ + Shikimate 5-phosphate  (cytosol)
   Genes: aroK or aroL
   Rhea 13121, 13122; KEGG R02412; MetaNetX MNXR104379

6. 3-phosphoshikimate 1-carboxyvinyltransferase, EC 2.5.1.19
   Phosphoenolpyruvate + Shikimate 5-phosphate ⇌ 5-O-(1-Carboxyvinyl)-3-phosphoshikimate + Phosphate  (cytosol)
   Genes: Y7U_RS04715
   Rhea 21259, 21257; KEGG R03460; MetaNetX MNXR103226

7. Chorismate synthase, EC 4.2.3.5
   5-O-(1-Carboxyvinyl)-3-phosphoshikimate → Chorismate + Phosphate  (cytosol)
   Genes: Y7U_RS12195
   Rhea 21020, 21023; KEGG R01714; MetaNetX MNXR96709

8. Anthranilate synthase, EC 4.1.3.27
   Chorismate + L-Glutamine → Anthranilate + L-Glutamate + H+ + Pyruvate  (cytosol)
   Genes: Y7U_RS06605 and Y7U_RS06610
   Rhea 21734, 21733; KEGG R00986; MetaNetX MNXR95843

9. Acetyl-CoA:anthranilate acetyltransferase
   Acetyl-CoA + Anthranilate → N-Acetylanthranilate + CoA  (cytosol)
   Genes: Y7U_RS07690
   Rhea 28551, 28550; MetaNetX MNXR95213

10. Anthranilate phosphoribosyltransferase, EC 2.4.2.18
   Anthranilate + 5-Phospho-alpha-D-ribose 1-diphosphate → Diphosphate + N-(5-Phospho-D-ribosyl)anthranilate  (cytosol)
   Genes: Y7U_RS06605
   Rhea 11771, 11770; KEGG R01073; MetaNetX MNXR95842

11. Phosphoribosylanthranilate isomerase (irreversible), EC 5.3.1.24
   N-(5-Phospho-D-ribosyl)anthranilate → 1-(2-Carboxyphenylamino)-1-deoxy-D-ribulose 5-phosphate  (cytosol)
   Genes: Y7U_RS06600
   Rhea 21543, 21542; KEGG R03509; MetaNetX MNXR103156

12. Indole-3-glycerol-phosphate synthase, EC 4.1.1.48
   1-(2-Carboxyphenylamino)-1-deoxy-D-ribulose 5-phosphate + H+ → C'-(3-Indolyl)-glycerol 3-phosphate + CO2 + H2O  (cytosol)
   Genes: Y7U_RS06600
   Rhea 23476, 23479; KEGG R03508; MetaNetX MNXR100814

13. Tryptophan synthase (indoleglycerol phosphate), EC 4.1.2.8, 4.2.1.20
   C'-(3-Indolyl)-glycerol 3-phosphate → Glyceraldehyde 3-phosphate + Indole  (cytosol)
   Genes: Y7U_RS06590 and Y7U_RS06595
   Rhea 14082, 14081; KEGG R02340; MetaNetX MNXR99889

14. Tryptophanase (L-tryptophan), EC 4.1.99.1
   H2O + L-Tryptophan ⇌ Indole + Ammonium + Pyruvate  (cytosol)
   Genes: tnaA
   Rhea 19556, 19553; KEGG R00673; MetaNetX MNXR104941

15. Tryptophan synthase (indole), EC 4.2.1.122, 4.2.1.20
   Indole + L-Serine → H2O + L-Tryptophan  (cytosol)
   Genes: Y7U_RS06590 and Y7U_RS06595
   Rhea 26436, 26435; KEGG R00674; MetaNetX MNXR104946

16. Tryptophan synthase (indoleglycerol phosphate), EC 4.2.1.20
   C'-(3-Indolyl)-glycerol 3-phosphate + L-Serine → Glyceraldehyde 3-phosphate + H2O + L-Tryptophan  (cytosol)
   Genes: Y7U_RS06590 and Y7U_RS06595
   Rhea 10535, 10533; KEGG R02722; MetaNetX MNXR104343

17. Tyrosine transaminase, EC 2.6.1.57, 2.6.1.5, 2.6.1.9, 2.6.1.1
   2-Oxoglutarate + L-Tyrosine ⇌ 3-(4-Hydroxyphenyl)pyruvate + L-Glutamate  (cytosol)
   Genes: Y7U_RS21075 or Y7U_RS04815
   Rhea 15094, 15096; KEGG R00734; MetaNetX MNXR105000

18. Phenylalanine transaminase, EC 2.6.1.57, 2.6.1.5, 2.6.1.9, 2.6.1.1
   2-Oxoglutarate + L-Phenylalanine ⇌ L-Glutamate + Phenylpyruvate  (cytosol)
   Genes: Y7U_RS21075 or Y7U_RS04815 or Y7U_RS18210
   Rhea 25153, 25155; KEGG R00694; MetaNetX MNXR126234

19. Chorismate mutase, EC 5.4.99.5
   Chorismate → Prephenate  (cytosol)
   Genes: pheA or tyrA
   Rhea 13897, 13899; KEGG R01715; MetaNetX MNXR96708

20. Prephenate dehydrogenase, EC 1.3.1.12
   NAD+ + Prephenate → 3-(4-Hydroxyphenyl)pyruvate + CO2 + NADH  (cytosol)
   Genes: tyrA
   Rhea 13872, 13870; KEGG R01728; MetaNetX MNXR103121

21. Prephenate dehydratase, EC 4.2.1.91, 4.2.1.51
   H+ + Prephenate → CO2 + H2O + Phenylpyruvate  (cytosol)
   Genes: pheA
   Rhea 21648, 21649; KEGG R01373; MetaNetX MNXR126086

22. Quinate dehydrogenase, EC 1.1.1.24, 1.1.1.282
   NAD+ + Quinate ⇌ 3-Dehydroquinate + 2 H+ + NADH  (cytosol)
   Genes: Y7U_RS08865
   Rhea 22365, 22367; KEGG R01872; MetaNetX MNXR103398

23. Phospho-L-tyrosine phosphatase (periplasmic)
   H2O + Phosphotyrosine → Phosphate + L-Tyrosine  (periplasm)
   Genes: aphA
   Rhea 30866, 30863; MetaNetX MNXR104998